Curated chemical-gene interactions, Comparative Toxicogenomics Database
Organism: Mus musculus

Interactions in context:
- the compound inhibits the reaction [Lipopolysaccharides results in increased expression of IL6 protein] (PMID 26271896)
- the compound inhibits the reaction [Lipopolysaccharides results in increased activity of MPO protein] (PMID 26271896)
- the compound inhibits the reaction [Lipopolysaccharides results in increased expression of RELA protein] (PMID 26271896)
- the compound inhibits the reaction [Lipopolysaccharides results in increased expression of TNF protein] (PMID 26271896)

Effects on cell and tissue processes:
- the compound inhibits the reaction [Lipopolysaccharides results in increased nitric oxide biosynthetic process], in Serum (PMID 26271896)

Compound: amyrone (MeSH C511312)
